Cell type: Vascular subtype, shoot apex
Species: Arabidopsis thaliana
Database: GreenCells
Tissue: shoot apex

Published markers (5):
- GDU4 (glutamine dumper 4): GDU4; https://doi.org/10.1016/j.devcel.2021.02.021
- TED4 (Plant heme oxygenase (decyclizing) family protein): TED4; https://doi.org/10.1016/j.devcel.2021.02.021
- NIP6;1 (NOD26-like intrinsic protein 6;1): NIP6; https://doi.org/10.1016/j.devcel.2021.02.021
- SULTR2;1 (slufate transporter 2;1): AST68; https://doi.org/10.1016/j.devcel.2021.02.021
- SULTR3;4 (sulfate transporter 3;4): SULTR3;4; https://doi.org/10.1016/j.devcel.2021.02.021
